Curated chemical-gene interactions, Comparative Toxicogenomics Database
Organism: Homo sapiens

The compound results in increased expression of mRNA:
- CYP51A1, DHCR7, FDFT1, FDPS, HMGCR, HMGCS1, IDI1, LDLR, LSS, MSMO1, MVD, MVK, NPC1, NPC2, SQLE (PMID 27756839)

The compound binds to protein:
- ADRA2A, ADRA2C (PMID 20217639)

The compound affects the localization of protein:
- LAMP1 (PMID 27756839)

The compound results in decreased activity of protein:
- MAOA (PMID 3961266)

The compound results in increased phosphorylation of protein:
- RIPK3 (PMID 27756839)

Interactions in context:
- the compound binds to and results in decreased activity of ADRA1A protein (PMID 20217639)
- the compound inhibits the reaction [MAOA protein results in increased degradation of Serotonin] (PMID 3961266)
- the compound inhibits the reaction [MAOB protein results in increased degradation of phenethylamine] (PMID 3961266)
- the compound results in increased cleavage of and results in increased activity of SREBF2 protein (PMID 27756839)

Effects on cell and tissue processes:
- 2-Hydroxypropyl-beta-cyclodextrin inhibits the reaction [the compound results in increased cholesterol transport involved in cholesterol storage], in Neural Stem Cells, Cell Line, Tumor (PMID 27756839)
- the compound results in increased cholesterol transport involved in cholesterol storage, in Neural Stem Cells, Cell Line, Tumor (PMID 27756839)
- [the compound results in increased cholesterol transport involved in cholesterol storage] which results in increased uptake of Cholesterol, LDL, in Neural Stem Cells, Cell Line, Tumor (PMID 27756839)
- betulin inhibits the reaction [the compound results in increased negative regulation of neuron projection development], in Neural Stem Cells, Cell Line, Tumor (PMID 27756839)
- the compound results in increased negative regulation of neuron projection development, in Neural Stem Cells, Cell Line, Tumor (PMID 27756839)
- the compound results in increased positive regulation of cholesterol biosynthetic process, in Neural Stem Cells, Cell Line, Tumor (PMID 27756839)
- 2-Hydroxypropyl-beta-cyclodextrin inhibits the reaction [the compound results in increased positive regulation of necroptotic process], in Neural Stem Cells, Cell Line, Tumor (PMID 27756839)
- betulin inhibits the reaction [the compound results in increased positive regulation of necroptotic process], in Neural Stem Cells, Cell Line, Tumor (PMID 27756839)
- necrostatin-1 analog inhibits the reaction [the compound results in increased positive regulation of necroptotic process], in Neural Stem Cells, Cell Line, Tumor (PMID 27756839)
- the compound results in increased positive regulation of necroptotic process, in Neural Stem Cells, Cell Line, Tumor (PMID 27756839)
- RIPK1 protein promotes the reaction [the compound results in increased positive regulation of necroptotic process], in Neural Stem Cells, Cell Line, Tumor (PMID 27756839)
- SREBF2 protein promotes the reaction [the compound results in increased positive regulation of necroptotic process], in Neural Stem Cells, Cell Line, Tumor (PMID 27756839)
- the compound results in increased positive regulation of protein import into nucleus, in Neural Stem Cells, Cell Line, Tumor (PMID 27756839)
- [the compound results in increased positive regulation of protein import into nucleus] which affects the localization of SREBF2 protein, in Neural Stem Cells, Cell Line, Tumor (PMID 27756839)
- betulin inhibits the reaction [the compound results in increased positive regulation of vacuole organization], in Neural Stem Cells, Cell Line, Tumor (PMID 27756839)
- the compound results in increased positive regulation of vacuole organization, in Neural Stem Cells, Cell Line, Tumor (PMID 27756839)
- 2-Hydroxypropyl-beta-cyclodextrin inhibits the reaction [the compound affects regulation of ATP metabolic process], in Neural Stem Cells, Cell Line, Tumor (PMID 27756839)
- 2-Hydroxypropyl-beta-cyclodextrin inhibits the reaction [[the compound affects regulation of ATP metabolic process] which results in decreased abundance of Adenosine Triphosphate], in Neural Stem Cells, Cell Line, Tumor (PMID 27756839)
- N-(4-(N-(3-methoxypyrazin-2-yl)sulfamoyl)phenyl)-3-(5-nitrothiophene-2-yl)acrylamide inhibits the reaction [the compound affects regulation of ATP metabolic process], in Neural Stem Cells, Cell Line, Tumor (PMID 27756839)
- N-(4-(N-(3-methoxypyrazin-2-yl)sulfamoyl)phenyl)-3-(5-nitrothiophene-2-yl)acrylamide inhibits the reaction [[the compound affects regulation of ATP metabolic process] which results in decreased abundance of Adenosine Triphosphate], in Neural Stem Cells, Cell Line, Tumor (PMID 27756839)
- necrostatin-1 analog inhibits the reaction [the compound affects regulation of ATP metabolic process], in Neural Stem Cells, Cell Line, Tumor (PMID 27756839)
- necrostatin-1 analog inhibits the reaction [[the compound affects regulation of ATP metabolic process] which results in decreased abundance of Adenosine Triphosphate], in Neural Stem Cells, Cell Line, Tumor (PMID 27756839)
- the compound affects regulation of ATP metabolic process, in Neural Stem Cells, Cell Line, Tumor (PMID 27756839)
- [the compound affects regulation of ATP metabolic process] which results in decreased abundance of Adenosine Triphosphate, in Neural Stem Cells, Cell Line, Tumor (PMID 27756839)
- SREBF2 protein promotes the reaction [the compound affects regulation of ATP metabolic process], in Neural Stem Cells, Cell Line, Tumor (PMID 27756839)
- SREBF2 protein promotes the reaction [[the compound affects regulation of ATP metabolic process] which results in decreased abundance of Adenosine Triphosphate], in Neural Stem Cells, Cell Line, Tumor (PMID 27756839)

Compound: Phenylpropanolamine (MeSH D010665)
